Reaction: beta-myrcene (MNXM2022) + a reduced flavin (MNXM728238) + O2 (MNXM735438) = (4S)-(+)-ipsdienol (MNXM30303) + an oxidized flavin (MNXM729100) + H2O (WATER)
Not balanced or not checked.
Compounds:
- beta-myrcene (MNXM2022; chebi:17221), C10H16, charge 0, SMILES C=CC(=C)CCC=C(C)C
- a reduced flavin (MNXM728238; chebi:62787), C12H11N4O2*, charge 0, SMILES [*]N1C2=CC(C)=C(C)C=C2NC2=C1NC(=O)NC2=O
- O2 (MNXM735438; chebi:15379), O2, charge 0, SMILES O=O
- (4S)-(+)-ipsdienol (MNXM30303; metacycM:CPD-8834), C10H16O, charge 0, SMILES C=CC(=C)C[C@H](O)C=C(C)C
- an oxidized flavin (MNXM729100; chebi:60531), C12H8N4O2*, charge -1, SMILES [*]N1C2=CC(C)=C(C)C=C2N=C2C(=O)[N-]C(=O)N=C21
- H2O (WATER; mnx:WATER), H2O, charge 0, SMILES [H]O[H]

The same reaction in each source database:
- MetaCyc: beta-myrcene + a reduced [NADPH-hemoprotein reductase] + dioxygen => (4S)-(+)-ipsdienol + an oxidized [NADPH-hemoprotein reductase] + H2O

Names: ipsdienol synthase
EC numbers: 1.14.14.31 (ipsdienol synthase)
Source identifiers: MetaCyc RXN-15039
MetaNetX MNXR119098
